Folic Acid (part 14 of 43)
Mus musculus, Comparative Toxicogenomics Database, MeSH D005492

- [1,2-Dimethylhydrazine co-treated with Folic Acid] results in decreased expression of FABP4 mRNA (PMID 22206623)
- [Choline deficiency co-treated with Folic Acid deficiency co-treated with Methionine deficiency] results in increased expression of FABP4 mRNA (PMID 29127188)
- [Methionine deficiency co-treated with Choline deficiency co-treated with Folic Acid deficiency] results in increased expression of FABP4 mRNA (PMID 20938992)
- [Methionine co-treated with Choline co-treated with Folic Acid co-treated with Betaine co-treated with Vitamin B 12 co-treated with Zinc] results in decreased expression of FABP5 mRNA (PMID 33549593)
- [Choline deficiency co-treated with Folic Acid deficiency co-treated with Methionine deficiency] results in increased expression of FABP7 mRNA (PMID 29127188)
- [Methionine deficiency co-treated with Choline deficiency co-treated with Folic Acid deficiency] results in increased expression of FABP7 mRNA (PMID 20938992)
- Folic Acid inhibits the reaction [1,2-Dimethylhydrazine results in increased expression of FADS1 mRNA] (PMID 22206623)
- [Methionine deficiency co-treated with Choline deficiency co-treated with Folic Acid deficiency] results in decreased methylation of FADS1 gene (PMID 20938992)
- [Methionine deficiency co-treated with Choline deficiency co-treated with Folic Acid deficiency] results in increased methylation of FADS2 gene (PMID 20938992)
- [1,2-Dimethylhydrazine co-treated with Folic Acid] results in decreased expression of FADS3 mRNA (PMID 22206623)
- [Methionine deficiency co-treated with Choline deficiency co-treated with Folic Acid deficiency] results in decreased methylation of and results in increased expression of FADS3 (PMID 20938992)
- [Methionine deficiency co-treated with Choline deficiency co-treated with Folic Acid deficiency] results in decreased methylation of FADS3 gene (PMID 20938992)
- [Methionine deficiency co-treated with Choline deficiency co-treated with Folic Acid deficiency] results in increased expression of FADS3 mRNA (PMID 20938992)
- [Methionine deficiency co-treated with Choline deficiency co-treated with Folic Acid deficiency] results in decreased methylation of FAF2 gene (PMID 20938992)
- [1,2-Dimethylhydrazine co-treated with Folic Acid] results in decreased expression of FAHD1 mRNA (PMID 22206623)
- [Methionine deficiency co-treated with Choline deficiency co-treated with Folic Acid deficiency] results in decreased expression of FAIM2 mRNA (PMID 20938992)
- [1,2-Dimethylhydrazine co-treated with Folic Acid] results in increased expression of FAM107B mRNA (PMID 22206623)
- [Methionine deficiency co-treated with Choline deficiency co-treated with Folic Acid deficiency] results in increased methylation of FAM110D gene (PMID 20938992)
- [1,2-Dimethylhydrazine co-treated with Folic Acid] results in decreased expression of FAM114A1 mRNA (PMID 22206623)
- [1,2-Dimethylhydrazine co-treated with Folic Acid] results in decreased expression of FAM114A2 mRNA (PMID 22206623)
- [1,2-Dimethylhydrazine co-treated with Folic Acid] results in increased expression of FAM117B mRNA (PMID 22206623)
- [1,2-Dimethylhydrazine co-treated with Folic Acid] results in decreased expression of FAM118B mRNA (PMID 22206623)
- [1,2-Dimethylhydrazine co-treated with Folic Acid] results in decreased expression of FAM120A mRNA (PMID 22206623)
- [Methionine deficiency co-treated with Choline deficiency co-treated with Folic Acid deficiency] results in decreased methylation of FAM131C gene (PMID 20938992)
- [1,2-Dimethylhydrazine co-treated with Folic Acid] results in decreased expression of FAM149A mRNA (PMID 22206623)
- [1,2-Dimethylhydrazine co-treated with Folic Acid] results in decreased expression of FAM162A mRNA (PMID 22206623)
- [1,2-Dimethylhydrazine co-treated with Folic Acid] results in increased expression of FAM168A mRNA (PMID 22206623)
- [1,2-Dimethylhydrazine co-treated with Folic Acid] results in decreased expression of FAM168B mRNA (PMID 22206623)
- [1,2-Dimethylhydrazine co-treated with Folic Acid] results in decreased expression of FAM174A mRNA (PMID 22206623)
- [1,2-Dimethylhydrazine co-treated with Folic Acid] results in decreased expression of FAM174C mRNA (PMID 22206623)
- [1,2-Dimethylhydrazine co-treated with Folic Acid] results in increased expression of FAM209 mRNA (PMID 22206623)
- [1,2-Dimethylhydrazine co-treated with Folic Acid] results in decreased expression of FAM20B mRNA (PMID 22206623)
- [1,2-Dimethylhydrazine co-treated with Folic Acid] results in decreased expression of FAM220A mRNA (PMID 22206623)
- [1,2-Dimethylhydrazine co-treated with Folic Acid] results in decreased expression of FAM234A mRNA (PMID 22206623)
- [1,2-Dimethylhydrazine co-treated with Folic Acid] results in decreased expression of FAM32A mRNA (PMID 22206623)
- [1,2-Dimethylhydrazine co-treated with Folic Acid] results in decreased expression of FAM3A mRNA (PMID 22206623)
- [1,2-Dimethylhydrazine co-treated with Folic Acid] results in decreased expression of FAM3B mRNA (PMID 22206623)
- Folic Acid inhibits the reaction [1,2-Dimethylhydrazine results in increased expression of FAM3D mRNA] (PMID 22206623)
- [1,2-Dimethylhydrazine co-treated with Folic Acid] results in increased expression of FAM50A mRNA (PMID 22206623)
- [1,2-Dimethylhydrazine co-treated with Folic Acid] results in increased expression of FAM53C mRNA (PMID 22206623)
- [1,2-Dimethylhydrazine co-treated with Folic Acid] results in increased expression of FAM89B mRNA (PMID 22206623)
- [1,2-Dimethylhydrazine co-treated with Folic Acid] results in decreased expression of FAM98A mRNA (PMID 22206623)
- [Methionine deficiency co-treated with Choline deficiency co-treated with Folic Acid deficiency] results in increased expression of FANCA mRNA (PMID 20938992)
- [1,2-Dimethylhydrazine co-treated with Folic Acid] results in decreased expression of FANCL mRNA (PMID 22206623)
- Folic Acid inhibits the reaction [1,2-Dimethylhydrazine results in decreased expression of FAP mRNA] (PMID 22206623)
- [Methionine deficiency co-treated with Choline deficiency co-treated with Folic Acid deficiency] results in increased expression of FAR1 mRNA (PMID 20938992)
- [Methionine deficiency co-treated with Choline deficiency co-treated with Folic Acid deficiency] results in increased methylation of FAR1 gene (PMID 20938992)
- [1,2-Dimethylhydrazine co-treated with Folic Acid] results in decreased expression of FARP1 mRNA (PMID 22206623)
- [1,2-Dimethylhydrazine co-treated with Folic Acid] results in decreased expression of FARP2 mRNA (PMID 22206623)
- [Methionine deficiency co-treated with Choline deficiency co-treated with Folic Acid deficiency] results in decreased methylation of FARS2 gene (PMID 20938992)
- Folic Acid inhibits the reaction [1,2-Dimethylhydrazine results in increased expression of FARSA mRNA] (PMID 22206623)
- [Methionine deficiency co-treated with Choline deficiency co-treated with Folic Acid deficiency] results in increased methylation of FASN gene (PMID 20938992)
- [1,2-Dimethylhydrazine co-treated with Folic Acid] results in increased expression of FASTKD5 mRNA (PMID 22206623)
- [Methionine deficiency co-treated with Choline deficiency co-treated with Folic Acid deficiency] results in increased methylation of FAT1 gene (PMID 20938992)
- [1,2-Dimethylhydrazine co-treated with Folic Acid] results in decreased expression of FBH1 mRNA (PMID 22206623)
- [Methionine deficiency co-treated with Choline deficiency co-treated with Folic Acid deficiency] results in decreased methylation of FBH1 gene (PMID 20938992)
- [1,2-Dimethylhydrazine co-treated with Folic Acid] results in decreased expression of FBL mRNA (PMID 22206623)
- [1,2-Dimethylhydrazine co-treated with Folic Acid] results in increased expression of FBLIM1 mRNA (PMID 22206623)
- [1,2-Dimethylhydrazine co-treated with Folic Acid] results in decreased expression of FBLN1 mRNA (PMID 22206623)
- [Methionine deficiency co-treated with Choline deficiency co-treated with Folic Acid deficiency] results in increased methylation of FBLN2 gene (PMID 20938992)
- [Methionine deficiency co-treated with Choline deficiency co-treated with Folic Acid deficiency] results in increased expression of FBLN5 mRNA (PMID 20938992)
- [Methionine deficiency co-treated with Choline deficiency co-treated with Folic Acid deficiency] results in increased expression of FBN1 mRNA (PMID 20938992)
- [Methionine deficiency co-treated with Choline deficiency co-treated with Folic Acid deficiency] results in increased expression of FBN2 mRNA (PMID 20938992)
- [1,2-Dimethylhydrazine co-treated with Folic Acid] results in decreased expression of FBP1 mRNA (PMID 22206623)
- [Methionine deficiency co-treated with Choline deficiency co-treated with Folic Acid deficiency] results in increased expression of FBP2 mRNA (PMID 20938992)
- [1,2-Dimethylhydrazine co-treated with Folic Acid] results in decreased expression of FBRSL1 mRNA (PMID 22206623)
- [1,2-Dimethylhydrazine co-treated with Folic Acid] results in decreased expression of FBXL20 mRNA (PMID 22206623)
- [Methionine deficiency co-treated with Choline deficiency co-treated with Folic Acid deficiency] results in decreased methylation of FBXL21 gene (PMID 20938992)
- [1,2-Dimethylhydrazine co-treated with Folic Acid] results in decreased expression of FBXL3 mRNA (PMID 22206623)
- [1,2-Dimethylhydrazine co-treated with Folic Acid] results in decreased expression of FBXL6 mRNA (PMID 22206623)
- [Methionine deficiency co-treated with Choline deficiency co-treated with Folic Acid deficiency] results in decreased methylation of FBXL6 gene (PMID 20938992)
- [1,2-Dimethylhydrazine co-treated with Folic Acid] results in decreased expression of FBXL8 mRNA (PMID 22206623)
- [1,2-Dimethylhydrazine co-treated with Folic Acid] results in decreased expression of FBXO11 mRNA (PMID 22206623)
- Folic Acid inhibits the reaction [1,2-Dimethylhydrazine results in decreased expression of FBXO2 mRNA] (PMID 22206623)
- [1,2-Dimethylhydrazine co-treated with Folic Acid] results in increased expression of FBXO22 mRNA (PMID 22206623)
- [1,2-Dimethylhydrazine co-treated with Folic Acid] results in decreased expression of FBXO25 mRNA (PMID 22206623)
- [Methionine deficiency co-treated with Choline deficiency co-treated with Folic Acid deficiency] results in increased expression of FBXO32 mRNA (PMID 20938992)
- [1,2-Dimethylhydrazine co-treated with Folic Acid] results in decreased expression of FBXO38 mRNA (PMID 22206623)
- [Methionine deficiency co-treated with Choline deficiency co-treated with Folic Acid deficiency] results in decreased methylation of FBXO38 gene (PMID 20938992)
- Folic Acid inhibits the reaction [1,2-Dimethylhydrazine results in decreased expression of FBXO4 mRNA] (PMID 22206623)
- [Methionine deficiency co-treated with Choline deficiency co-treated with Folic Acid deficiency] results in increased methylation of FBXO42 gene (PMID 20938992)
- [Methionine deficiency co-treated with Choline deficiency co-treated with Folic Acid deficiency] results in decreased methylation of FBXO43 gene (PMID 20938992)
- [1,2-Dimethylhydrazine co-treated with Folic Acid] results in decreased expression of FBXO9 mRNA (PMID 22206623)
- [Methionine deficiency co-treated with Choline deficiency co-treated with Folic Acid deficiency] results in decreased expression of FBXO9 mRNA (PMID 20938992)
- [Methionine deficiency co-treated with Choline deficiency co-treated with Folic Acid deficiency] results in decreased methylation of FBXO9 gene (PMID 20938992)
- [1,2-Dimethylhydrazine co-treated with Folic Acid] results in decreased expression of FBXW11 mRNA (PMID 22206623)
- [Methionine deficiency co-treated with Choline deficiency co-treated with Folic Acid deficiency] results in increased expression of FBXW15 mRNA (PMID 20938992)
- [Methionine deficiency co-treated with Choline deficiency co-treated with Folic Acid deficiency] results in increased expression of FBXW17 mRNA (PMID 20938992)
- [1,2-Dimethylhydrazine co-treated with Folic Acid] results in increased expression of FBXW5 mRNA (PMID 22206623)
- [Methionine deficiency co-treated with Choline deficiency co-treated with Folic Acid deficiency] results in increased expression of FCER1G mRNA (PMID 20938992)
- [Methionine deficiency co-treated with Choline deficiency co-treated with Folic Acid deficiency] results in increased expression of FCGR3 mRNA (PMID 20938992)
- [1,2-Dimethylhydrazine co-treated with Folic Acid] results in decreased expression of FCGR4 mRNA (PMID 22206623)
- [1,2-Dimethylhydrazine co-treated with Folic Acid] results in decreased expression of FCGRT mRNA (PMID 22206623)
- [1,2-Dimethylhydrazine co-treated with Folic Acid] results in decreased expression of FCHSD2 mRNA (PMID 22206623)
- [Methionine deficiency co-treated with Choline deficiency co-treated with Folic Acid deficiency] results in increased methylation of FCMR gene (PMID 20938992)
- [Methionine deficiency co-treated with Choline deficiency co-treated with Folic Acid deficiency] results in increased expression of FCRL2 mRNA (PMID 20938992)
- [1,2-Dimethylhydrazine co-treated with Folic Acid] results in decreased expression of FDFT1 mRNA (PMID 22206623)
- Folic Acid inhibits the reaction [1,2-Dimethylhydrazine results in increased expression of FDPS mRNA] (PMID 22206623)
- [1,2-Dimethylhydrazine co-treated with Folic Acid] results in decreased expression of FDX1 mRNA (PMID 22206623)
- [1,2-Dimethylhydrazine co-treated with Folic Acid] results in decreased expression of FDX2 mRNA (PMID 22206623)
- [1,2-Dimethylhydrazine co-treated with Folic Acid] results in decreased expression of FDXR mRNA (PMID 22206623)
- Folic Acid inhibits the reaction [1,2-Dimethylhydrazine results in decreased expression of FECH mRNA] (PMID 22206623)
- [Methionine deficiency co-treated with Choline deficiency co-treated with Folic Acid deficiency] results in decreased expression of FECH mRNA (PMID 20938992)
- [Methionine deficiency co-treated with Choline deficiency co-treated with Folic Acid deficiency] results in decreased methylation of FECH gene (PMID 20938992)
- [1,2-Dimethylhydrazine co-treated with Folic Acid] results in decreased expression of FEM1A mRNA (PMID 22206623)
- [Methionine deficiency co-treated with Choline deficiency co-treated with Folic Acid deficiency] results in decreased methylation of FEM1C gene (PMID 20938992)
- Folic Acid inhibits the reaction [1,2-Dimethylhydrazine results in increased expression of FES mRNA] (PMID 22206623)
- [Methionine deficiency co-treated with Choline deficiency co-treated with Folic Acid deficiency] results in increased expression of FEZ1 mRNA (PMID 20938992)
- [1,2-Dimethylhydrazine co-treated with Folic Acid] results in increased expression of FEZ2 mRNA (PMID 22206623)
- [Methionine deficiency co-treated with Choline deficiency co-treated with Folic Acid deficiency] results in decreased methylation of FEZF2 gene (PMID 20938992)
- [Methionine deficiency co-treated with Choline deficiency co-treated with Folic Acid deficiency] results in increased expression of FFAR4 mRNA (PMID 20938992)
- icariin inhibits the reaction [Folic Acid results in increased expression of FGA protein] (PMID 38272249)
- [Methionine deficiency co-treated with Choline deficiency co-treated with Folic Acid deficiency] results in decreased expression of FGA mRNA (PMID 20938992)
- icariin inhibits the reaction [Folic Acid results in increased expression of FGB protein] (PMID 38272249)
- [Methionine deficiency co-treated with Choline deficiency co-treated with Folic Acid deficiency] results in increased expression of FGD1 mRNA (PMID 20938992)
- [Methionine deficiency co-treated with Choline deficiency co-treated with Folic Acid deficiency] results in increased expression of FGD3 mRNA (PMID 20938992)
- [Methionine deficiency co-treated with Choline deficiency co-treated with Folic Acid deficiency] results in decreased methylation of and results in increased expression of FGF12 (PMID 20938992)
- [Methionine deficiency co-treated with Choline deficiency co-treated with Folic Acid deficiency] results in decreased methylation of FGF12 gene (PMID 20938992)
- [Methionine deficiency co-treated with Choline deficiency co-treated with Folic Acid deficiency] results in increased expression of FGF12 mRNA (PMID 20938992)
- [Choline deficiency co-treated with Folic Acid deficiency co-treated with Methionine deficiency] results in increased expression of FGF21 mRNA (PMID 29127188)
- [Methionine deficiency co-treated with Choline deficiency co-treated with Folic Acid deficiency] results in increased expression of FGF21 mRNA (PMID 20938992)
- [Methionine deficiency co-treated with Choline deficiency co-treated with Folic Acid deficiency] results in increased methylation of FGF4 gene (PMID 20938992)
- Folic Acid inhibits the reaction [[GLI3 gene mutant form co-treated with ochratoxin A] results in increased expression of FGF8 mRNA] (PMID 17688467)
- [Methionine deficiency co-treated with Choline deficiency co-treated with Folic Acid deficiency] results in increased methylation of FGFR1 gene (PMID 20938992)
- icariin inhibits the reaction [Folic Acid results in increased expression of FGG protein] (PMID 38272249)
- [Methionine deficiency co-treated with Choline deficiency co-treated with Folic Acid deficiency] results in decreased expression of FGL1 mRNA (PMID 20938992)
- [1,2-Dimethylhydrazine co-treated with Folic Acid] results in decreased expression of FH1 mRNA (PMID 22206623)
- [Methionine deficiency co-treated with Choline deficiency co-treated with Folic Acid deficiency] results in increased methylation of FHDC1 gene (PMID 20938992)
- [1,2-Dimethylhydrazine co-treated with Folic Acid] results in decreased expression of FHIP1A mRNA (PMID 22206623)
- [1,2-Dimethylhydrazine co-treated with Folic Acid] results in decreased expression of FHIP1B mRNA (PMID 22206623)
- Folic Acid inhibits the reaction [1,2-Dimethylhydrazine results in decreased expression of FHIP2A mRNA] (PMID 22206623)
- [Methionine deficiency co-treated with Choline deficiency co-treated with Folic Acid deficiency] results in decreased methylation of FHIP2A gene (PMID 20938992)
- [1,2-Dimethylhydrazine co-treated with Folic Acid] results in decreased expression of FHIP2B mRNA (PMID 22206623)
- [1,2-Dimethylhydrazine co-treated with Folic Acid] results in decreased expression of FHL1 mRNA (PMID 22206623)
- [1,2-Dimethylhydrazine co-treated with Folic Acid] results in decreased expression of FHL2 mRNA (PMID 22206623)
- [Methionine deficiency co-treated with Choline deficiency co-treated with Folic Acid deficiency] results in increased expression of FHL2 mRNA (PMID 20938992)
- Folic Acid inhibits the reaction [1,2-Dimethylhydrazine results in decreased expression of FHL3 mRNA] (PMID 22206623)
- Folic Acid inhibits the reaction [1,2-Dimethylhydrazine results in increased expression of FHOD1 mRNA] (PMID 22206623)
- [1,2-Dimethylhydrazine co-treated with Folic Acid] results in decreased expression of FIBP mRNA (PMID 22206623)
- [1,2-Dimethylhydrazine co-treated with Folic Acid] results in decreased expression of FIG4 mRNA (PMID 22206623)
- [Methionine deficiency co-treated with Choline deficiency co-treated with Folic Acid deficiency] results in increased expression of FIGNL1 mRNA (PMID 20938992)
- [1,2-Dimethylhydrazine co-treated with Folic Acid] results in decreased expression of FIZ1 mRNA (PMID 22206623)
- Folic Acid inhibits the reaction [1,2-Dimethylhydrazine results in decreased expression of FKBP14 mRNA] (PMID 22206623)
- [1,2-Dimethylhydrazine co-treated with Folic Acid] results in increased expression of FKBP1A mRNA (PMID 22206623)
- [1,2-Dimethylhydrazine co-treated with Folic Acid] results in decreased expression of FKBP1B mRNA (PMID 22206623)
- [Methionine deficiency co-treated with Choline deficiency co-treated with Folic Acid deficiency] results in increased expression of FKBP1B mRNA (PMID 20938992)
- Folic Acid inhibits the reaction [1,2-Dimethylhydrazine results in increased expression of FKBP2 mRNA] (PMID 22206623)
- [1,2-Dimethylhydrazine co-treated with Folic Acid] results in decreased expression of FKBP3 mRNA (PMID 22206623)
- [Methionine deficiency co-treated with Choline deficiency co-treated with Folic Acid deficiency] results in decreased methylation of FKBP3 gene (PMID 20938992)
- Folic Acid inhibits the reaction [1,2-Dimethylhydrazine results in increased expression of FKBP4 mRNA] (PMID 22206623)
- [Methionine deficiency co-treated with Choline deficiency co-treated with Folic Acid deficiency] results in increased methylation of FKBP4 gene (PMID 20938992)
- [1,2-Dimethylhydrazine co-treated with Folic Acid] results in increased expression of FKBP5 mRNA (PMID 22206623)
- [1,2-Dimethylhydrazine co-treated with Folic Acid] results in decreased expression of FKBP9 mRNA (PMID 22206623)
- [1,2-Dimethylhydrazine co-treated with Folic Acid] results in decreased expression of FKRP mRNA (PMID 22206623)
- [1,2-Dimethylhydrazine co-treated with Folic Acid] results in decreased expression of FLAD1 mRNA (PMID 22206623)
- [Methionine deficiency co-treated with Choline deficiency co-treated with Folic Acid deficiency] results in decreased methylation of and results in increased expression of FLI1 (PMID 20938992)
- [Methionine deficiency co-treated with Choline deficiency co-treated with Folic Acid deficiency] results in decreased methylation of FLI1 gene (PMID 20938992)
- [Methionine deficiency co-treated with Choline deficiency co-treated with Folic Acid deficiency] results in increased expression of FLI1 mRNA (PMID 20938992)
- [1,2-Dimethylhydrazine co-treated with Folic Acid] results in decreased expression of FLII mRNA (PMID 22206623)
- [1,2-Dimethylhydrazine co-treated with Folic Acid] results in increased expression of FLNA mRNA (PMID 22206623)
- [Methionine deficiency co-treated with Choline deficiency co-treated with Folic Acid deficiency] results in increased methylation of FLNB gene (PMID 20938992)
- [Methionine deficiency co-treated with Choline deficiency co-treated with Folic Acid deficiency] results in increased expression of FLNC mRNA (PMID 20938992)
- [1,2-Dimethylhydrazine co-treated with Folic Acid] results in decreased expression of FLOT1 mRNA (PMID 22206623)
- [1,2-Dimethylhydrazine co-treated with Folic Acid] results in increased expression of FLOT2 mRNA (PMID 22206623)
- [Methionine deficiency co-treated with Choline deficiency co-treated with Folic Acid deficiency] results in decreased methylation of FLRT2 gene (PMID 20938992)
- [Methionine deficiency co-treated with Choline deficiency co-treated with Folic Acid deficiency] results in increased methylation of FLT1 gene (PMID 20938992)
- [1,2-Dimethylhydrazine co-treated with Folic Acid] results in increased expression of FLT3L mRNA (PMID 22206623)
- [Methionine deficiency co-treated with Choline deficiency co-treated with Folic Acid deficiency] results in increased expression of FLT3L mRNA (PMID 20938992)
- [1,2-Dimethylhydrazine co-treated with Folic Acid] results in decreased expression of FLYWCH2 mRNA (PMID 22206623)
- [1,2-Dimethylhydrazine co-treated with Folic Acid] results in decreased expression of FMC1 mRNA (PMID 22206623)
- [Methionine deficiency co-treated with Choline deficiency co-treated with Folic Acid deficiency] results in increased methylation of FMN2 gene (PMID 20938992)
- [Methionine deficiency co-treated with Choline deficiency co-treated with Folic Acid deficiency] results in increased expression of FMO2 mRNA (PMID 20938992)
- Folic Acid inhibits the reaction [1,2-Dimethylhydrazine results in decreased expression of FMO5 mRNA] (PMID 22206623)
- 6,7-dimethyl-2-(2E)-3-(1-methyl-2-phenyl-1H-pyrrolo(2,3-b)pyridin-3-yl-prop-2-enoyl)-1,2,3,4-tetrahydroisoquinoline hydrochloride inhibits the reaction [Folic Acid results in increased expression of FN1 protein] (PMID 31447676)
- 6,7-dimethyl-2-(2E)-3-(1-methyl-2-phenyl-1H-pyrrolo(2,3-b)pyridin-3-yl-prop-2-enoyl)-1,2,3,4-tetrahydroisoquinoline hydrochloride promotes the reaction [pyrazolanthrone inhibits the reaction [Folic Acid results in increased expression of FN1 protein]] (PMID 31447676)
- celastrol inhibits the reaction [Folic Acid results in increased expression of FN1 protein] (PMID 29789558)
- Decitabine inhibits the reaction [Folic Acid results in increased expression of FN1 mRNA] (PMID 39617304)
- Metformin inhibits the reaction [Folic Acid results in increased expression of FN1 mRNA] (PMID 29380373)
- Metformin inhibits the reaction [Folic Acid results in increased expression of FN1 protein] (PMID 29380373)
- pyrazolanthrone inhibits the reaction [Folic Acid results in increased expression of FN1 protein] (PMID 31447676)
- SR 144528 inhibits the reaction [celastrol inhibits the reaction [Folic Acid results in increased expression of FN1 protein]] (PMID 29789558)
- trichostatin A inhibits the reaction [Folic Acid results in increased expression of FN1 mRNA] (PMID 39617304)
- [Methionine deficiency co-treated with Choline deficiency co-treated with Folic Acid deficiency] results in decreased methylation of FNBP1 gene (PMID 20938992)
- [1,2-Dimethylhydrazine co-treated with Folic Acid] results in decreased expression of FNDC3B mRNA (PMID 22206623)
- [Methionine deficiency co-treated with Choline deficiency co-treated with Folic Acid deficiency] results in decreased methylation of and results in increased expression of FNDC3B (PMID 20938992)
- [Methionine deficiency co-treated with Choline deficiency co-treated with Folic Acid deficiency] results in decreased methylation of FNDC3B gene (PMID 20938992)
- [1,2-Dimethylhydrazine co-treated with Folic Acid] results in decreased expression of FNDC5 mRNA (PMID 22206623)
- Folic Acid inhibits the reaction [1,2-Dimethylhydrazine results in decreased expression of FNIP1 mRNA] (PMID 22206623)
- FOLR1 protein affects the abundance of Folic Acid (PMID 15705887)
- FOLR1 protein results in increased uptake of Folic Acid (PMID 14581169)
- RFC1 protein mutant form promotes the reaction [FOLR1 protein mutant form results in decreased abundance of Folic Acid] (PMID 18926688)
- Folic Acid affects the reaction [FOLR2 gene mutant form results in increased susceptibility to sodium arsenate] (PMID 11749123)
- Folic Acid deficiency promotes the reaction [FOLR2 gene mutant form results in increased susceptibility to Arsenicals] (PMID 15694460)
- Folic Acid promotes the reaction [FOLR2 mutant form results in increased susceptibility to Valproic Acid] (PMID 14745917)
- [1,2-Dimethylhydrazine co-treated with Folic Acid] results in decreased expression of FOS mRNA (PMID 22206623)
- [Methionine deficiency co-treated with Choline deficiency co-treated with Folic Acid deficiency] results in decreased methylation of and results in increased expression of FOS (PMID 20938992)
- [Methionine deficiency co-treated with Choline deficiency co-treated with Folic Acid deficiency] results in decreased methylation of FOS gene (PMID 20938992)
- [Methionine deficiency co-treated with Choline deficiency co-treated with Folic Acid deficiency] results in increased expression of FOS mRNA (PMID 20938992)
- [Methionine deficiency co-treated with Choline deficiency co-treated with Folic Acid deficiency] results in increased methylation of FOSB gene (PMID 20938992)
- [Methionine deficiency co-treated with Choline deficiency co-treated with Folic Acid deficiency] results in decreased methylation of and results in increased expression of FOSL1 (PMID 20938992)
- [Methionine deficiency co-treated with Choline deficiency co-treated with Folic Acid deficiency] results in decreased methylation of FOSL1 gene (PMID 20938992)
- [Methionine deficiency co-treated with Choline deficiency co-treated with Folic Acid deficiency] results in increased expression of FOSL1 mRNA (PMID 20938992)
- [Methionine deficiency co-treated with Choline deficiency co-treated with Folic Acid deficiency] results in decreased methylation of FOXA1 gene (PMID 20938992)
- [Methionine deficiency co-treated with Choline deficiency co-treated with Folic Acid deficiency] results in increased methylation of FOXA2 gene (PMID 20938992)
- [Methionine deficiency co-treated with Choline deficiency co-treated with Folic Acid deficiency] results in decreased methylation of FOXB1 gene (PMID 20938992)
- [Methionine deficiency co-treated with Choline deficiency co-treated with Folic Acid deficiency] results in increased methylation of FOXC2 gene (PMID 20938992)
- [Methionine deficiency co-treated with Choline deficiency co-treated with Folic Acid deficiency] results in decreased methylation of FOXD1 gene (PMID 20938992)
- [Methionine deficiency co-treated with Choline deficiency co-treated with Folic Acid deficiency] results in decreased methylation of FOXD2 gene (PMID 20938992)
- [Methionine deficiency co-treated with Choline deficiency co-treated with Folic Acid deficiency] results in increased methylation of FOXD4 gene (PMID 20938992)
- [Methionine deficiency co-treated with Choline deficiency co-treated with Folic Acid deficiency] results in increased methylation of FOXE3 gene (PMID 20938992)
- [Methionine deficiency co-treated with Choline deficiency co-treated with Folic Acid deficiency] results in increased expression of FOXJ1 mRNA (PMID 20938992)
- Folic Acid inhibits the reaction [1,2-Dimethylhydrazine results in decreased expression of FOXJ3 mRNA] (PMID 22206623)
- Folic Acid inhibits the reaction [1,2-Dimethylhydrazine results in increased expression of FOXK2 mRNA] (PMID 22206623)
- [Methionine deficiency co-treated with Choline deficiency co-treated with Folic Acid deficiency] results in increased methylation of FOXL1 gene (PMID 20938992)
- [Methionine deficiency co-treated with Choline deficiency co-treated with Folic Acid deficiency] results in increased expression of FOXM1 mRNA (PMID 20938992)
- [Methionine deficiency co-treated with Choline deficiency co-treated with Folic Acid deficiency] results in decreased methylation of FOXO4 gene (PMID 20938992)
